Drug resistance of KIT mutants

Organism: Homo sapiens
Source: Reactome R-HSA-9669937

Activating mutations in the juxtamembrane domain of KIT are common in some cancers, including gastrointestinal stromal tumors, melanoma and acute myeloid leukemia (reviewed in Roskoski, 2018). These mutations are sensitive to inhibition with imatinib, which in 2001 was the first tyrosine kinase inhibitor approved for treatment of cancer (Demetri et al, 2002; Corless et al, 2011; reviewed in Zitvogel, 2016). Although highly successful in prolonging survival, imatinib-resistance develops in most patients due to appearance of secondary mutations, often in the ATP-binding pocket or in the activation loop of the kinase domain (Gajiwala et al, 2008; Serrano et al, 2019; reviewed in Roskoski, 2018; Napolitano and Vincenzi, 2019)
References, PMID: 22089421, 30792533, 19164557, 29704617, 27030078, 30792534, 12181401

Part of: Signaling by KIT in disease
Contains the pathways:
- Dasatinib-resistant KIT mutants
- Imatinib-resistant KIT mutants
- Sorafenib-resistant KIT mutants
- Masitinib-resistant KIT mutants
- Nilotinib-resistant KIT mutants
- Sunitinib-resistant KIT mutants
- Regorafenib-resistant KIT mutants

Members (sub-pathways included) (1): KIT